OptFlux repository model iOD907: Phenylalanine metabolism and Phenylalanine, tyrosine and tryptophan biosynthesis and Tropane, piperidine and pyridine alkaloid biosynthesis
Organism: Kluyveromyces lactis NRRL Y-1140
1 reaction and 4 genes.

- C00026 2-Oxoglutarate + C00079 L-Phenylalanine ⇌ C00166 Phenylpyruvate + C00025 L-Glutamate in the cytoplasmic. R00694 C3 (L-Phenylalanine+2-Oxoglutarate<=>Phenylpyruvate+L-Glutamate) (EC 2.6.1.1, 2.6.1.5, 2.6.1.57, 2.6.1.9), encoded by AAT1_KLULA_KLLA0F13640g or ARO8A_KLULA_KLLA0F10021g or AAT2_KLULA_KLLA0F17754g or ARO8_KLULA_KLLA0A04906g.

Genes: AAT1_KLULA_KLLA0F13640g, ARO8A_KLULA_KLLA0F10021g, AAT2_KLULA_KLLA0F17754g, ARO8_KLULA_KLLA0A04906g